Class: enzyme

Members:
1. aarF domain containing kinase 2: ADCK2 (aarF domain containing kinase 2)

Target family: ABC1-A subfamily